Pyruvaldehyde
Caenorhabditis elegans, Comparative Toxicogenomics Database, MeSH D011765

Effects on cell and tissue processes:
- LIN-41 protein affects the reaction [Pyruvaldehyde affects locomotion involved in locomotory behavior] (PMID 33901606)
- Pyruvaldehyde affects locomotion involved in locomotory behavior (PMID 33901606)
- LIN-41 protein affects the reaction [Pyruvaldehyde affects nematode larval development], in Body Regions (PMID 33901606)
- LIN-41 protein affects the reaction [[Pyruvaldehyde affects regulation of growth rate] which affects nematode larval development], in Body Regions (PMID 33901606)
- Pyruvaldehyde affects nematode larval development, in Body Regions (PMID 33901606)
- [Pyruvaldehyde affects regulation of growth rate] which affects nematode larval development, in Body Regions (PMID 33901606)
- LIN-41 protein affects the reaction [Pyruvaldehyde results in decreased pharyngeal pumping], in Pharynx (PMID 33901606)
- Pyruvaldehyde results in decreased pharyngeal pumping, in Pharynx (PMID 33901606)
- LIN-41 protein affects the reaction [Pyruvaldehyde affects regulation of growth rate], in Body Regions (PMID 33901606)
- Pyruvaldehyde affects regulation of growth rate, in Body Regions (PMID 33901606)
- LIN-41 protein affects the reaction [Pyruvaldehyde affects regulation of multicellular organism growth], in Body Regions (PMID 33901606)
- Pyruvaldehyde affects regulation of multicellular organism growth, in Body Regions (PMID 33901606)
